Pathway figure: Drosophila Myc restores immune homeostasis of Imd pathway via activating miR-277 to inhibit imd/Tab2
Paper: Drosophila Myc restores immune homeostasis of Imd pathway via activating miR-277 to inhibit imd/Tab2. Ruimin Li, et al. PLoS Genet. 2020 Aug;16(8):e1008989. PMC7455005, F9
Text mining of the figure suggests these Drosophila melanogaster genes: PGRP-LC, imd, mir-277, Tab2, Rel

Caption: Our results suggested a model in which dMyc could restore Drosophila Imd immune homeostasis at the middle and late stage of E. coli infection. Left diagram: Drosophila Imd pathway is activated at the early stage of infection. Right diagram: Most of the bacteria have been eliminated at the middle stage of infection, next highly expressed antimicrobial peptides induce the up-regulated expression of dMyc. Then dMyc transfers into the nuclear to bind the upstream region of miR-277 to activate miR-277 transcription. Mature miR-277 further suppresses imd and Tab2 expression to down-regulate the Imd pathway immune response, and then assists cells restore immune homeostasis at the late stage of infection. Red word: up-regulation; Green word: down-regulation.
